D-alanine--D-alanine ligase A (ddlA, b0381, UniProt P0A6J8); also called D-Ala-D-Ala ligase A, D-alanylalanine synthetase A

Organism: Escherichia coli K-12 MG1655
EC: 6.3.2.4
Location: Cytoplasm
General function: Involved in ATP binding
Specific function: Cell wall formation

Reactions
2 D-Alanine + Adenosine triphosphate => D-Alanyl-D-alanine + Adenosine diphosphate + Phosphate + ADP

Metabolites
Adenosine triphosphate; ADP; D-Alanine; D-Alanyl-D-alanine; Hydrogen ion; Inorganic phosphate; Phosphate

Gene Ontology
Component: cell part; cell wall; cytoplasm; external encapsulating structure; intracellular part
Function: acid-amino acid ligase activity; adenyl nucleotide binding; adenyl ribonucleotide binding; ATP binding; binding; catalytic activity; D-alanine-D-alanine ligase activity; ligase activity; ligase activity, forming carbon-nitrogen bonds; nucleoside binding; purine nucleoside binding
Process: aminoglycan metabolic process; carbohydrate metabolic process; glycosaminoglycan metabolic process; metabolic process; peptidoglycan biosynthetic process; peptidoglycan metabolic process; polysaccharide metabolic process; primary metabolic process

References
PMID 9278503, PMID 16738553, PMID 1993184